Atosiban
KEGG drug group DG02835

[Members]
  D03008  Atosiban (USAN/INN)
  D07475  Atosiban acetate

[Comment]
  ATC code: G02CX01
